# fluoroquinolone resistance protein
KEGG ortholog K18555
Symbol: qnr, mcbG

[Functional classification]
* KEGG Orthology (KO) > Brite Hierarchies > Protein families: signaling and cellular processes > Antimicrobial resistance genes
* Antimicrobial resistance genes > Gene variants > Quinolone resistance genes > Other

[Cross-references]
* COG: COG1357

[References]
* Tran JH and Jacoby GA. Mechanism of plasmid-mediated quinolone resistance. Proc Natl Acad Sci U S A 99:5638-42 (2002) PMID:11943863
* Jacoby GA et al. qnrB, another plasmid-mediated gene for quinolone resistance. Antimicrob Agents Chemother 50:1178-82 (2006) PMID:16569827
* Roberts MC et al. Erratum: Acquired antibiotic resistance genes: an overview. Front Microbiol 3:384 (2012) PMID:23162539
